L-tyrosine biosynthesis in Staphylococcus aureus (strain bovine RF122 / ET3-1)

Class: Amino-acid biosynthesis

Sub-pathway: (4-hydroxyphenyl)pyruvate from prephenate (NAD(+) route)
Step 1 of 1: Prephenate dehydrogenase, gene tyrA (SAB1220c), UniProt Q2YXV4, EC 1.3.1.12
  prephenate + NAD(+) = 3-(4-hydroxyphenyl)pyruvate + CO2 + NADH [RHEA:13869]
